TAAR1-mediated signaling via G-alpha-q (phospholipase c-activating, IP3, DAG) following activation by trimethylamine (Human).
GO-CAM causal activity model. Organism: Homo sapiens.
Gene products: GNAQ, PLCB3, TAAR1

Steps, upstream to downstream:
1. trace-amine receptor activity, enabled by TAAR1 [PMID 37935376, PMID 37963465]
   input: GNAQ [PMID 37935376, PMID 37963465]
   occurs in: endomembrane system [PMID 11723224]
   part of: phospholipase C-activating G protein-coupled receptor signaling pathway [PMID 37935376, PMID 37963465]
   small-molecule activator (+): trimethylammonium
   directly positively regulates (+) step 2 (GNAQ G protein activity) [PMID 37963465]
2. G protein activity, enabled by GNAQ [PMID 37991948]
   occurs in: plasma membrane [PMID 19001095]
   part of: phospholipase C-activating G protein-coupled receptor signaling pathway [PMID 37991948]
   directly positively regulates (+) step 3 (PLCB3 phosphatidylinositol-4,5-bisphosphate phospholipase C activity) [PMID 37991948]
3. phosphatidylinositol-4,5-bisphosphate phospholipase C activity, enabled by PLCB3 [PMID 9188725]
   occurs in: cytoplasm [PMID 29122926]
   output: 1D-myo-inositol 1,4,5-trisphosphate(6-) [PMID 9188725]; 1,2-diacyl-sn-glycerol [PMID 9188725]
   part of: phospholipase C-activating G protein-coupled receptor signaling pathway [PMID 20966218]